Type: protein
Organism: Homo sapiens

Targets:
[this protein] destabilizes EPHA2 by binding. PMID 12496371
[this protein] down-regulates the activity of FLT3 by binding. PMID 19276253
[this protein] up-regulates the activity of MYCBPAP by monoubiquitination. PMID 17255943
[this protein] destabilizes LCK by polyubiquitination. PMID 11904433
[this protein] destabilizes PDGFRB by polyubiquitination. PMID 10514377, PMID 10347229
[this protein] destabilizes ABL1 by ubiquitination. PMID 20675402
[this protein] destabilizes CFLAR by ubiquitination; target modified by phosphorylation:Ser2;Tyr182. PMID 19597496
[this protein] destabilizes EGFR by ubiquitination. PMID 20332299
[this protein] destabilizes ERBB2 by ubiquitination. PMID 20332299
[this protein] down-regulates FRS2 by ubiquitination. PMID 11997436
[this protein] down-regulates INSR by ubiquitination. PMID 11498022
[this protein] destabilizes JAK2 by ubiquitination at Lys970. PMID 28676638
[this protein] down-regulates the activity of KIT by ubiquitination. PMID 15315962
[this protein] down-regulates the quantity of LCK by ubiquitination. PMID 18535581
[this protein] down-regulates LRIG1 by ubiquitination. PMID 15282549
[this protein] destabilizes MET by ubiquitination. PMID 19450681
[this protein] destabilizes NCK1 by ubiquitination. PMID 24287595
[this protein] destabilizes PDGFRA by ubiquitination. PMID 10347229
[this protein] down-regulates PI3K (complex) by ubiquitination. PMID 11526404
[this protein] down-regulates PIK3R1 by ubiquitination. PMID 11526404
[this protein] down-regulates PIK3R2 by ubiquitination. PMID 11526404
[this protein] down-regulates SORBS2 by ubiquitination. PMID 12475393
[this protein] destabilizes SRC by ubiquitination. PMID 12907674
[this protein] down-regulates the activity of SYK by ubiquitination. PMID 11742985
[this protein] down-regulates the quantity of SYK by ubiquitination. PMID 19081591

Regulator: CBL
Identifier: P22681
Protein name: E3 ubiquitin-protein ligase CBL